ModelSEED biochemistry: EC 7.3.2

2 reactions.

tungstate transport via ABC system (periplasm) (rxn09333): H2O [inside] + ATP [inside] + tungstate [outside] => ADP [inside] + Phosphate [inside] + H+ [inside] + tungstate [inside]. EC 7.3.2.g; dG'0 -6.3 +/- 0.1 kcal/mol (eQuilibrator); MetaCyc TRANS-RXN-242B; BiGG TUNGSabcpp, WO4abc; also called tungstate transp or ter; tungstate transport via ABC system; tungstate transporter
tungstate transp or ter (rxn13756): H2O [inside] + ATP [inside] + tungstate [outside] => ADP [inside] + Phosphate [inside] + H+ [inside] + tungstate [inside]. EC 7.3.2.g; dG'0 -6.3 +/- 0.1 kcal/mol (eQuilibrator); MetaCyc TRANS-RXN-242B; BiGG TUNGSabcpp, WO4abc; also called tungstate transport via ABC system; tungstate transporter; obsolete duplicate of rxn09333